Organism: Natranaerobius thermophilus (strain ATCC BAA-1301 / DSM 18059 / JW/NM-WN-LF)

Sub-pathway: UMP from uracil
Step 1 of 1: Uracil phosphoribosyltransferase, gene upp (Nther_2857), UniProt B2A3H5, EC 2.4.2.9
  UMP + diphosphate = 5-phospho-alpha-D-ribose 1-diphosphate + uracil [RHEA:13017]
  Cofactors: Mg(2+)
  Regulation: Allosterically activated by GTP.
  Evidence for the pathway: by sequence model

Pathway: UMP biosynthesis via salvage pathway (pyrimidine metabolism) in Natranaerobius thermophilus (strain ATCC BAA-1301 / DSM 18059 / JW/NM-WN-LF).
